# CDC42EP5
Organism: Homo sapiens
Identifier: Q6NZY7
Protein name: Cdc42 effector protein 5

Regulation collected from pathway and interaction resources:
AR (Androgen receptor) regulates transcription of CDC42EP5 [HTRIdb; PMID 20610535]
Binding partners, no direction known: CDC42 [HINT, HPRD, Lit-BM-17; PMID 10490598, 11035016, 11584266]

Intercellular roles and location: intracellular